Organism: Homo sapiens
Source: OmniPath curated transcription factor targets

Targets, with the resources that list them (2):
- KITLG (KIT ligand): KEGG
- STAT6 (signal transducer and activator of transcription 6): KEGG

Transcription factor: IL2RA (interleukin 2 receptor subunit alpha)
